MNXR183214: 6-(alpha-D-glucosaminyl)-1-phosphatidyl-1D-myo-inositol diacylglycerol-lyase (1,2-cyclic-phosphate-forming)

Reaction: D-Glucosaminylphosphatidylinositol (MNXM1103957) = 6-(alpha-D-glucosaminyl)-1D-myo-inositol 1,2-cyclic phosphate (MNXM1371735) + 1,2-Diacyl-sn-glycerol (MNXM738572)
Mass and charge balanced.

The same reaction in each source database:
- ModelSEED rxn39846 (6-(alpha-D-glucosaminyl)-1-phosphatidyl-1D-myo-inositol diacylglycerol-lyase (1,2-cyclic-phosphate-forming)): D-Glucosaminylphosphatidylinositol = 6-(alpha-D-Glucosaminyl)-1D-myo-inositol 1,2-cyclic phosphate + 1,2-Diacyl-sn-glycerol
